Organism: Escherichia coli (strain UTI89 / UPEC)

Member: Phosphoglycerol transferase I, gene mdoB (UTI89_C5065), UniProt Q1R2E6, EC 2.7.8.20
  a phosphatidylglycerol + a membrane-derived-oligosaccharide D-glucose = a 1,2-diacyl-sn-glycerol + a membrane-derived-oligosaccharide 6-(glycerophospho)-D-glucose.
  Location: Cell inner membrane; Multi-pass membrane protein
  Evidence for the pathway: by sequence model
Member: Glucans biosynthesis protein C, gene mdoC (UTI89_C1170), UniProt Q1RDB2, EC 2.1.-.-
  Location: Cell membrane; Multi-pass membrane protein
  Function: Necessary for the succinyl substitution of periplasmic glucans. Could catalyze the transfer of succinyl residues from the cytoplasmic side of the membrane to the nascent glucan backbones on the periplasmic side of the membrane.
  Evidence for the pathway: by sequence model
Member: Glucans biosynthesis protein D, gene mdoD (UTI89_C1645), UniProt Q1RBZ1
  Location: Periplasm
  Function: Probably involved in the control of the structural glucose backbone of osmoregulated periplasmic glucans (OPGs).
  Evidence for the pathway: by sequence model
Member: Glucans biosynthesis protein G, gene mdoG (UTI89_C1172), UniProt Q1RDB0
  Location: Periplasm
  Function: Involved in the biosynthesis of osmoregulated periplasmic glucans (OPGs).
  Evidence for the pathway: by sequence model

Pathway: osmoregulated periplasmic glucan (OPG) biosynthesis (glycan metabolism) in Escherichia coli (strain UTI89 / UPEC).
